Biosynthesis of paenilipoheptin in Paenibacillus polymyxa E681

Organism: Paenibacillus polymyxa E681 (NCBI taxon 349520)
Biosynthetic class: NRPS, Type I; PKS
Locus: NC_014483.2, positions 2550215-2616852
Annotation: completeness unknown, quality questionable.

Compounds
- paenilipoheptin

Assembly line
Modules named Unk have no recorded position, so they may be out of order or listed twice.
Module Unk01 on PPE_RS11480 (NRPS type1): adenylation selecting serine [Mass spectrometry; Structure-based inference; Sequence-based prediction]
Module Unk02 on PPE_RS24095 (NRPS type1): adenylation selecting 2,4-diaminobutyric acid [Mass spectrometry; Structure-based inference; Sequence-based prediction]
Module Unk03 on PPE_RS24100 (NRPS type1): adenylation selecting tryptophan [Mass spectrometry; Structure-based inference]
Module Unk04 on PPE_RS24100 (NRPS type1): adenylation selecting valine [Mass spectrometry; Structure-based inference; Sequence-based prediction]
Module Unk05 on PPE_RS24100 (NRPS type1): adenylation selecting phenylalanine [Mass spectrometry; Structure-based inference; Sequence-based prediction]
Module Unk06 on PPE_RS24100 (NRPS type1): adenylation selecting tyrosine [Mass spectrometry; Structure-based inference]
Module Unk07 on PPE_RS24100 (NRPS type1): adenylation selecting glutamic acid [Mass spectrometry; Structure-based inference; Sequence-based prediction]

Genes, in cluster order
- PPE_RS11400 (WP_013310324.1): efflux RND transporter periplasmic adaptor subunit. predicted role: transport
- PPE_RS11405 (WP_013310325.1): ABC transporter ATP-binding protein. predicted role: transport
- PPE_RS11410 (WP_013310326.1): ABC transporter permease
- PPE_RS11415: polysaccharide deacetylase
- PPE_RS11420 (WP_013310330.1): RNA polymerase sigma factor. predicted role: regulatory
- PPE_RS11425 (WP_013310331.1): alpha-amylase family glycosyl hydrolase. predicted role: biosynthetic, additional; domains Alpha-amylase
- PPE_RS11430 (WP_013310332.1): HAD family phosphatase. predicted role: biosynthetic, additional
- gutB1 (PPE_RS11435, WP_013310333.1): 2-amino-2-deoxy-D-mannitol dehydrogenase GutB1. predicted role: biosynthetic, additional; domains ADH_N
- PPE_RS11440 (WP_013310334.1): aspartate aminotransferase family protein. predicted role: biosynthetic, additional; domain order Aminotran_3
- PPE_RS11445 (WP_013310335.1): MFS transporter. predicted role: transport
- PPE_RS11450 (WP_013310336.1): AraC family transcriptional regulator. predicted role: regulatory
- PPE_RS11455 (WP_013310337.1): Gfo/Idh/MocA family oxidoreductase. predicted role: biosynthetic, additional
- PPE_RS11460 (WP_013310338.1): alpha-amylase family glycosyl hydrolase. predicted role: biosynthetic, additional; domains Alpha-amylase
- PPE_RS11465 (WP_013310339.1): S-layer homology domain-containing protein
- fabD (PPE_RS11470, WP_013310340.1): ACP S-malonyltransferase. predicted role: biosynthetic; domain order PKS_AT; EC 2.3.1.39
- PPE_RS11475 (WP_013310341.1): aminotransferase class III-fold pyridoxal phosphate-dependent enzyme. predicted role: biosynthetic; domain order CAL_domain - PCP - PKS_KS(Trans-AT-KS) - Trans-AT_docking - PP-binding - Aminotran_3
- PPE_RS11480 (WP_013310342.1): non-ribosomal peptide synthetase. predicted role: biosynthetic; domain order PP-binding - Aminotran_3 - Condensation_LCL - PCP - Condensation_LCL - AMP-binding - PCP - Epimerization - TIGR01720; EC 5.1.1.11
- PPE_RS24095 (WP_013310343.1): non-ribosomal peptide synthetase. predicted role: biosynthetic; domain order NRPS-COM_Nterm - Condensation_DCL - AMP-binding - PCP - Epimerization - TIGR01720; EC 5.1.1.11
- PPE_RS24100 (WP_043882190.1): non-ribosomal peptide synthetase. predicted role: biosynthetic; domain order NRPS-COM_Nterm - Condensation_DCL - AMP-binding - PCP - Epimerization - TIGR01720 - Condensation_DCL - AMP-binding - PCP - Epimerization - TIGR01720 - Condensation_DCL - AMP-binding - PCP - Condensation_LCL - AMP-binding - PCP - Condensation_LCL - AMP-binding - PCP - Condensation_LCL
- PPE_RS11495 (WP_013310345.1): MFS transporter. predicted role: transport
- PPE_RS11500 (WP_043882191.1): LysR family transcriptional regulator. predicted role: regulatory
- PPE_RS11505 (WP_013310347.1): helix-turn-helix transcriptional regulator. predicted role: regulatory
- PPE_RS25760: beta-galactosidase
- PPE_RS11515 (WP_013310350.1): helix-turn-helix domain-containing protein. predicted role: regulatory
- PPE_RS11520: arginase family protein
- PPE_RS11525: glycosyl hydrolase

References: PMID 29369464